Organism: Bacteroides fragilis (strain YCH46)

Member: Cytochrome c-552, gene nrfA (BF0420), UniProt Q64ZA7, EC 1.7.2.2
  6 Fe(III)-[cytochrome c] + NH4(+) + 2 H2O = 6 Fe(II)-[cytochrome c] + nitrite + 8 H(+) [RHEA:13089]
  Cofactors: Ca(2+), heme c
  Location: Periplasm
  Evidence for the pathway: by sequence model

Pathway: nitrate reduction (assimilation) (nitrogen metabolism) in Bacteroides fragilis (strain YCH46).
